Automatic matches of the figure's words to Homo sapiens gene names (unchecked): HSPG2, PLCE1, PLCZ1, PLCB1, PLCB2, PLCB3, PLCB4, PLCD1, PLCD3, PLCD4, PLCG1, PLCG2, PIK3CA, PIK3CB, PIK3CD, PIK3CG, PIK3R3, PIK3R4, PIK3R5, PIK3R6, PIK3R1, PIK3R2, PRKCA, PRKCB, MAPK8, MAPK9, MAPK10, GNA14, RACK1, AKT1, AKT2, AKT3

Paper: GNA14’s interaction with RACK1 inhibits hepatocellular carcinoma progression through reducing MAPK/JNK and PI3K/AKT signaling pathway. Cong Xu, et al. Carcinogenesis. 2021 Nov;42(11):1357-1369. PMC8598382, F7
Pathway figure: GNA14’s interaction with RACK1 inhibits hepatocellular carcinoma progression through reducing MAPK/JNK and PI3K/AKT signaling pathway
